MNXR153675: glucose-1-phosphate cytidylyltransferase

Reaction: CTP + D-glucopyranose 1-phosphate + H(+) = diphosphate + CDP-alpha-D-glucose
Mass and charge balanced.
Compounds:
- CTP (MNXM1103718; chebi:37563), C9H12N3O14P3, charge -4, SMILES NC1=NC(=O)N([C@@H]2O[C@H](COP(=O)([O-])OP(=O)([O-])OP(=O)([O-])[O-])[C@@H](O)[C@H]2O)C=C1
- D-glucopyranose 1-phosphate (MNXM1364212; chebi:57629), C6H11O9P, charge -2, SMILES O=P([O-])([O-])OC1O[C@H](CO)[C@@H](O)[C@H](O)[C@H]1O
- H(+) (MNXM1; mnx:PROTON), H, charge 1, SMILES [H+]
- diphosphate (MNXM11; chebi:33019), HO7P2, charge -3, SMILES [H]OP(=O)([O-])OP(=O)([O-])[O-]
- CDP-alpha-D-glucose (MNXM731662; chebi:137927), C15H23N3O16P2, charge -2, SMILES NC1=NC(=O)N([C@@H]2O[C@H](COP(=O)([O-])OP(=O)([O-])O[C@H]3O[C@H](CO)[C@@H](O)[C@H](O)[C@H]3O)[C@@H](O)[C@H]2O)C=C1
EC numbers: 2.7.7.33 (glucose-1-phosphate cytidylyltransferase)

The same reaction in each source database:
- SABIO-RK 1269: CTP + D-Glucose 1-phosphate = Diphosphate + CDPglucose
- VMH G1PCT: h + CTP + D-Glucose 1-phosphate => Diphosphate + CDPglucose
